benzaldehyde dehydrogenase (NAD+)
EC 1.2.1.28
Class: Oxidoreductases > Acting on the aldehyde or oxo group of donors > With NAD+ or NADP+ as acceptor
Systematic name: benzaldehyde:NAD+ oxidoreductase
Also called: benzaldehyde (NAD+) dehydrogenase; benzaldehyde dehydrogenase (NAD+)

[Reaction]
benzaldehyde + NAD+ + H2O = benzoate + NADH + 2 H+

[Reactions in KEGG]
4-Hydroxybenzaldehyde + NAD+ + H2O <=> 4-Hydroxybenzoate + NADH + H+ (R01293)
p-Tolualdehyde + NADP+ + H2O <=> Toluate + NADPH + H+ (R05289)
2-Methylbenzaldehyde + NADP+ + H2O <=> o-Toluate + NADPH + H+ (R05663)
3-Methylbenzaldehyde + NADP+ + H2O <=> m-Methylbenzoate + NADPH + H+ (R05664)
3-Hydroxybenzaldehyde + NAD+ + H2O <=> 3-Hydroxybenzoate + NADH + H+ (R07667)
Benzaldehyde + NAD+ + H2O <=> Benzoate + NADH + H+ (R01419)

[Substrates]
benzaldehyde; NAD+; H2O

[Products]
benzoate; NADH; H+

[Pathways]
Xylene degradation (map00622)
Toluene degradation (map00623)
Aminobenzoate degradation (map00627)
Metabolic pathways (map01100)
Microbial metabolism in diverse environments (map01120)

[Orthologs]
benzaldehyde dehydrogenase (NAD+) / indole-3-acetaldehyde oxidase (AAO4, K22417): Arabidopsis AO4
benzaldehyde dehydrogenase (NAD) (xylC, K00141)

[History]
EC 1.2.1.28 created 1972

[References]
GUNSALUS CF et al. The enzymatic conversion of mandelic acid to benzoic acid. III. Fractionation and properties of the soluble enzymes. J Bacteriol 66:548-53 (1953) PMID:13108854
